Caption: A model for the role of AGPs in pollen tube growth. (A) Accepted model for pollen tube growth [,], illustrating vesicle exocytosis (1), smooth endocytosis (2), clathrin vesicle endocytosis (3), the pathway into degradation (4) and the recycling pathway (5). The apical dome (red), the exocytosis region (green), the multivesicular body (purple) and the vacuole (blue) are shown. (B) Proposed model for AGP signaling role in the pollen tube apical dome. AGPs act as receptors for extracellular signals and interact with transmembrane proteins, possibly receptor kinases or C2 domain-containing proteins. These interactions lead to opening of calcium channels, triggering various intracellular events. During pollen tube growth, AGPs are recycled by endocytosis, and either reused or sent for degradation, through multivesicular bodies. (C) Proposed model for the sub-apical zone. The hardening of cell wall pectins resulting from complexing with calcium hinders AGP contact with putative signal molecules, rendering AGPs inactive.
Paper: Expression-based and co-localization detection of arabinogalactan protein 6 and arabinogalactan protein 11 interactors in Arabidopsis pollen and pollen tubes. Mário Costa, et al. BMC Plant Biol. 2013;13:7-7. PMC3546934, F6
Pathway figure: A model for the role of AGPs in pollen tube growth
